RTS2 (SGD:S000005603)
GO-CAM causal activity model. Organism: Saccharomyces cerevisiae S288C.

Annotated activities:
- RTS2 has no recorded biological process [no data found: GO_REF:0000015]
- RTS2 has zinc ion binding [automatically integrated combinatorial: PMID 30358795]
Other statements:
- RTS2 (located in cytoplasm) [high throughput direct assay: PMID 14562095]
- RTS2 (located in nucleus) [high throughput direct assay: PMID 14562095]